MIBiG BGC0000199: arimetamycin B, arimetamycin C, arimetamycin A

Organism: uncultured bacterium (NCBI taxon 77133)
Biosynthetic class: PKS, Type II; saccharide, hybrid/tailoring
Locus: KF040454.1. Evidence linking the locus to the compound: Heterologous expression
Annotation: completeness complete, quality questionable.

Compounds
arimetamycin B: C27H28O12, 544.1581 Da; SMILES CO[C@H]1[C@H](O[C@H]2C[C@H](O)[C@@H](O)[C@H](C)O2)C2=C(C=C3C(=O)C4=C(C(O)=CC(OC)=C4)C(=O)C3=C2O)C(=O)[C@@]1(C)O; bioactivity: cytotoxic; database ids npatlas:NPA018713
arimetamycin C: C28H30O12, 558.1737 Da; SMILES CO[C@H]1[C@@H](C2=C(C([C@]1(O)C)=O)C=C3C(C4=C(C(C3=C2O)=O)C(O)=CC(OC)=C4)=O)O[C@H]5C[C@@H]([C@H]([C@@H](O5)C)O)OC; bioactivity: cytotoxic
arimetamycin A: C39H52N2O13, 756.3469 Da; SMILES CO[C@H]1[C@H](O[C@H]2C[C@@](C)([C@H](O[C@H]3C[C@](C)(O)[C@@H]([C@H](C)O3)N(C)C)[C@H](C)O2)N(C)C)C2=C(C=C3C(=O)C4=C(C(O)=CC(OC)=C4)C(=O)C3=C2O)C(=O)[C@@]1(C)O; bioactivity: cytotoxic; database ids npatlas:NPA010841

Genes, in cluster order
AHA81971.1 (260 aa, - strand): putative hydroxylase. role: tailoring
arm1 (AHA82007.1; 225 aa, - strand): O-methyl transferase. role: tailoring
arm2 (AHA81972.1; 309 aa, - strand): Aromatase. role: scaffold biosynthesis; domain order Polyketide_cyc2
arm3 (AHA81973.1; 259 aa, - strand): Cyclase. role: scaffold biosynthesis
arm4 (AHA81974.1; 146 aa, + strand): Cyclase. role: scaffold biosynthesis
arm5 (AHA81975.1; 255 aa, + strand): Ketoreductase. role: scaffold biosynthesis; domain order PKS_KR
arm6 (AHA81976.1; 113 aa, + strand): Monooygenase. role: tailoring
arm7 (AHA81977.1; 422 aa, + strand): KSα. role: scaffold biosynthesis; domain order PKS_KS(Iterative-KS)
arm8 (AHA81978.1; 407 aa, + strand): KSβ (CLF). role: scaffold biosynthesis; domain order PKS_KS(Iterative-KS)
arm9 (AHA81979.1; 85 aa, + strand): ACP. role: scaffold biosynthesis; domain order ACP
arm10 (AHA81980.1; 251 aa, + strand): SARP family transcriptional regulator. role: regulation
arm11 (AHA81981.1; 383 aa, + strand): P450-oxidoreductase. role: tailoring; domains p450
arm12 (AHA81982.1; 416 aa, + strand): Glycosyltransferase. role: scaffold biosynthesis; domains MGT
arm13 (AHA81983.1; 109 aa, + strand): Unknown
arm14 (AHA81984.1; 391 aa, + strand): O-methyltransferase. role: tailoring
arm15 (AHA81985.1; 388 aa, + strand): Oxygenase. role: tailoring
arm16 (AHA81986.1; 515 aa, - strand): Dehydrogenase. role: tailoring
arm17 (AHA81987.1; 398 aa, - strand): P450-oxidoreductase. role: tailoring; domains p450
arm19 (AHA81988.1; 646 aa, + strand): MarR family transcriptional  regulator. role: regulation
arm20 (AHA81989.1; 187 aa, + strand): Unknown
arm21 (AHA81990.1; 928 aa, - strand): Unknown
arm22 (AHA81991.1; 379 aa, + strand): NDP-hexose-C3-methyltransferase. role: tailoring
arm23 (AHA81992.1; 324 aa, - strand): NDP-4-keto-6-deoxyhexose reductase. role: tailoring; domains RmlD_sub_bind
arm24 (AHA81993.1; 387 aa, + strand): NDP-hexose-3-aminotransferase. role: tailoring; domains DegT_DnrJ_EryC1
arm25 (AHA81994.1; 427 aa, + strand): Glycosyltransferase. role: scaffold biosynthesis; domains MGT
arm26 (AHA81995.1; 283 aa, - strand): ABC transporter. role: transport
arm27 (AHA81996.1; 353 aa, - strand): ANC transporter A TP-binding protein. role: transport
arm28 (AHA81997.1; 329 aa, - strand): NDP-hexose-3-ketoreductase. role: tailoring
arm29 (AHA81998.1; 384 aa, + strand): NDP-hexose-4-aminotransferase. role: tailoring; domains DegT_DnrJ_EryC1, Aminotran_1_2
arm30 (AHA81999.1; 254 aa, + strand): NDP-hexose-N,N-dimethyltransferase. role: tailoring
arm31 (AHA82000.1; 408 aa, + strand): NDP-hexose-C3-methyltransferase. role: tailoring
arm32 (AHA82001.1; 391 aa, + strand): P450-oxidoreductase. role: tailoring; domains p450
arm33 (AHA82002.1; 445 aa, + strand): Glycosyltransferase. role: scaffold biosynthesis; domains MGT
arm34 (AHA82003.1; 236 aa, + strand): NDP-hexose-N,N-dimethyltransferase. role: tailoring
arm35 (AHA82004.1; 206 aa, - strand): NDP-hexose-3,5-epimerase. role: tailoring; domains dTDP_sugar_isom
arm36 (AHA82005.1; 517 aa, - strand): NDP-hexose-2,3-dehydratase. role: tailoring
AHA82006.1 (100 aa, + strand): transposase

References: PMID 24038656